MNXR176964: RXN-7605.c

Reaction: S-adenosyl-L-homocysteine (MNXM1102167) + Methylated-methyl-acceptors (MNXM730257) = S-adenosyl-L-methionine (MNXM1363767) + a demethylated methyl acceptor (MNXM96057)
Not balanced or not checked.
EC numbers: 2.1.1.-

The same reaction in each source database:
- ModelSEED rxn24326 (RXN-7605.c): S-Adenosyl-L-methionine + Demethylated-methyl-acceptors = S-Adenosyl-homocysteine + H+ + Methylated-methyl-acceptors
